hsa-miR-551a
Homo sapiens, miRTarBase

Content: experimentally tested microRNA to target interactions; genes are those of the organism named

Repressed targets with strong evidence (2):
- CKB (creatine kinase B): Luciferase reporter assay, qRT-PCR, ; PMID 25601461
- PTP4A3 (protein tyrosine phosphatase 4A3): qRT-PCR, Western blot (site 5'GGUCUCCUCUAGCCUGUUUGUUG3'); PMID 22469786

Weak evidence from HITS-CLIP, PMID 23313552 (1):
CEMIP2

Weak evidence from PAR-CLIP, PMID 22012620 (4):
- ANKRD50 (ankyrin repeat domain 50)
- AP5Z1 (adaptor related protein complex 5 subunit zeta 1)
- PDE4C (phosphodiesterase 4C)
- SELENOS (selenoprotein S)

Weak evidence from PAR-CLIP, PMID 23446348 (1):
MAP3K21

Weak evidence from PAR-CLIP, PMID 24398324 (1):
- REXO1 (RNA exonuclease 1 homolog)

Weak evidence from PAR-CLIP, PMID 26701625 (1):
IER3

Weak evidence from PAR-CLIP, PMID 27292025 (1):
STX1B
